FLCN-FNIP GTPase-activating complex, FNIP1 variant
Organism: Homo sapiens
Complex Portal accession: CPX-2624
Also called: FNIP-folliculin RagC/D GAP complex

GTPase-activating complex which specifically stimulates GTP hydrolysis by RRAGC or RRAGD in the RAG guanosine triphosphatase complexes (CPX-2542, CPX-2513, CPX-2514, CPX-767) promoting the conversion to the GDP-bound state of RRAGC or RRAGD and thereby activating the kinase activity of mTORC1. Membrane sequestration of the FLCN-FNIP complex by GABARAP family members uncouples its regulation of RRAGC/RRAGD resulting in impaired substrate-specific mTOR-dependent phosphorylation of transcription factor TFE3 (P19532) and TFEB (P19484) which act as master regulators of lysosomal biogenesis, autophagy, lysosomal exocytosis, lipid catabolism, energy metabolism and immune response.

Gene Ontology: cytoplasm (GO:0005737); negative regulation of TOR signaling (GO:0032007); FNIP-folliculin RagC/D GAP (GO:1990877)

Components:
FLCN (Folliculin, UniProt Q8NFG4)
FNIP1 (Folliculin-interacting protein 1, UniProt Q8TF40)

Reactome: R-HSA-9640226
Evidence: physical interaction evidence used in manual assertion (ECO:0000353); intact:EBI-15604936
References: PMID 18403135, PMID 24095279, PMID 31672913, PMID 34597140